# Dopamine Drug Metabolism Action Pathway (SMP0143418)

Organism: Homo sapiens
Category: Drug Action

## Compounds and other labels in the diagram
Dopamine